Pyridoxine 5'-phosphate biosynthesis in Escherichia coli (strain UTI89 / UPEC)

Class: Cofactor biosynthesis

Sub-pathway: pyridoxine 5'-phosphate from D-erythrose 4-phosphate
Step 1 of 5: D-erythrose-4-phosphate dehydrogenase, gene epd (UTI89_C3310), UniProt Q1R7A6, EC 1.2.1.72
  D-erythrose 4-phosphate + NAD(+) + H2O = 4-phospho-D-erythronate + NADH + 2 H(+) [RHEA:12056]
  Location: Cytoplasm
  Evidence for the pathway: by sequence model
Step 2 of 5: Erythronate-4-phosphate dehydrogenase, gene pdxB (UTI89_C2605), UniProt Q1R992, EC 1.1.1.290
  4-phospho-D-erythronate + NAD(+) = (R)-3-hydroxy-2-oxo-4-phosphooxybutanoate + NADH + H(+) [RHEA:18829]
  Location: Cytoplasm
  Evidence for the pathway: by sequence model
Step 3 of 5: Phosphoserine aminotransferase, gene serC (UTI89_C0978), UniProt Q1RDV1, EC 2.6.1.52
  O-phospho-L-serine + 2-oxoglutarate = 3-phosphooxypyruvate + L-glutamate [RHEA:14329]
  4-(phosphooxy)-L-threonine + 2-oxoglutarate = (R)-3-hydroxy-2-oxo-4-phosphooxybutanoate + L-glutamate [RHEA:16573]
  Cofactors: pyridoxal 5'-phosphate
  Location: Cytoplasm
  Function: Catalyzes the reversible conversion of 3-phosphohydroxypyruvate to phosphoserine and of 3-hydroxy-2-oxo-4-phosphonooxybutanoate to phosphohydroxythreonine.
  Evidence for the pathway: by sequence model
